Reaction: succinate semialdehyde (MNXM172) + glycine (MNXM29) = 4-aminobutanoate (MNXM192) + glyoxylate (MNXM69)
Mass and charge balanced.
Compounds:
- succinate semialdehyde (MNXM172; chebi:57706), C4H5O3, charge -1, SMILES O=CCCC(=O)[O-]
- glycine (MNXM29; chebi:57305), C2H5NO2, charge 0, SMILES [NH3+]CC(=O)[O-]
- 4-aminobutanoate (MNXM192; chebi:59888), C4H9NO2, charge 0, SMILES [NH3+]CCCC(=O)[O-]
- glyoxylate (MNXM69; chebi:36655), C2HO3, charge -1, SMILES O=CC(=O)[O-]

The same reaction in each source database:
- BiGG: Glycine + Succinic semialdehyde = 4-Aminobutanoate + Glyoxylate
- KEGG: 4-Aminobutanoate + Glyoxylate <=> Succinate semialdehyde + Glycine
- MetaCyc: 4-aminobutanoate + glyoxylate <=> succinate semialdehyde + glycine
- Rhea: 4-aminobutanoate + glyoxylate = succinate semialdehyde + glycine
- ModelSEED: Glyoxalate + GABA = Glycine + 4-Oxobutanoate

Names: 4-aminobutyrate--glyoxylate transaminase; 4-aminobutanoate:glyoxylate aminotransferase; late4-aminobutyrate--glyoxy transaminase; 4-aminobutyrate transaminase (pyruvate dependent); RXN-13328.c; RXN-13328.m; 4-aminobutyrate--pyruvate transaminase
EC numbers: 2.6.1.-; 2.6.1.96 (4-aminobutyrate--pyruvate transaminase)
Source identifiers: BiGG A4GA, BiGG ABGTA_m, KEGG R10179, MetaCyc RXN-13328, Rhea 32267, ModelSEED rxn23587, ModelSEED rxn23588
MetaNetX MNXR113545
